Text mining of the figure suggests these Homo sapiens genes: SRC, RAC1, RHOA

Caption: GIV acutely promotes Nephrin-dependent glucose-stimulated insulin secretion via actin cytoskeleton reorganization in β cells. (1) Src kinase induced GIV-Y1767 phosphorylation in response to elevated glucose. (2) GIV-Y1767 phosphorylation recruited Src kinase to Nephrin for phosphorylating Nephrin. (3) Nephrin phosphorylation induced Nephrin endocytosis pathway. (4) Cytoplasm Nephrin from endocytosis and PI3K/Akt signaling regulated activities of actin-modulatory protein Rac1 and RhoA, to (5) permeabilize a peripheral F-actin barrier, and (6) promoted insulin granule exocytosis.
Paper: The signaling protein GIV/Girdin mediates the Nephrin-dependent insulin secretion of pancreatic islet β cells in response to high glucose. Hao Wang, et al. J Biol Chem. 2023 Apr;299(4):103045. PMC10040812, F8
Pathway figure: Signaling protein GIV/Girdin mediates the Nephrin-dependent insulin secretion of pancreatic islet B cells in response to high glucose
